Pathway figure: An HIF-1A–Myc pathway regulating hypoxia-responsive genes lacking the canonical HRE
Paper: HIF-1α induces cell cycle arrest by functionally counteracting Myc. Minori Koshiji, et al. EMBO J. 2004 May 5;23(9):1949-1956. PMC404317, Figure 7
Text mining of the figure suggests these Homo sapiens genes: VEGFC, VEGFA, VEGFD, BRCA1, HIF1A, VEGFB, PGF, EPO, SLC2A1, MYC

Caption: An HIF-1α–Myc pathway regulating hypoxia-responsive genes lacking the canonical HRE. Apart from activating the classic hypoxia-inducible genes such as erythropoietin (EPO), VEGF, and Glut-1, HIF-1α functionally counteracts Myc, thereby overriding Myc target gene expression. The upregulated genes are in red, and the downregulated in green.
